Differential Use of TLR2 and TLR9 in the Regulation of Immune Responses during the Infection with Trypanosoma cruzi
Differential Use of TLR2 and TLR9 in the Regulation of Immune Responses during the Infection with Trypanosoma cruzi . Humberto D. Gravina, et al. PLoS One. 2013;8(5):e63100. PMC3641106, F8

A) The early release of IFN-γ induces an increase of TLR9 expression in DC and primes cells to TLR9 response (1). The high levels of IL-12/IL-23p40 secreted by DCs down-regulate the TLR9 responses of monocytes/macrophages by modulating the TLR9 expression (2). On the other hand, TLR2 is used by macrophage population to produce TNF-α (3). B) In DCs, TLR2 regulates negatively TLR9-dependent IL-12/IL-23p40 production by modulating signaling pathway.

Text mining of the figure suggests these Homo sapiens genes: GPI, TLR9, TLR2
